Lamc1: innate immunity interactions
Curated in InnateDB. Organism: Mus musculus.

Eed physically associates with Lamc1 (physical association). coimmunoprecipitation, stem cell, embryo, PMID 24457600